Formononetin 7-O-glucoside-6''-O-malonate (cpd14941) in ModelSEED biochemistry

formula C25H23O12, charge -1, mass 515.0; SMILES COc1ccc(-c2coc3cc(O[C@@H]4O[C@H](COC(=O)CC(=O)[O-])[C@@H](O)[C@H](O)[C@H]4O)ccc3c2=O)cc1; InChIKey RDTAGQKYPGLCBK-GOZZSVHWSA-M

KEGG C16222

Formed in:
- Malonyl-CoA + Ononin <=> CoA + Formononetin 7-O-glucoside-6''-O-malonate (rxn07545, EC 2.3.1.115)
- Ononin => Formononetin 7-O-glucoside-6''-O-malonate (rxn07546)